UDP-N-acetyl-alpha-D-glucosamine biosynthesis in Roseobacter denitrificans (strain ATCC 33942 / OCh 114) (Erythrobacter sp. (strain OCh 114)) (Roseobacter denitrificans)

Class: Nucleotide-sugar biosynthesis

Sub-pathway: N-acetyl-alpha-D-glucosamine 1-phosphate from alpha-D-glucosamine 6-phosphate (route II)
Step 2 of 2: Bifunctional protein GlmU, gene glmU (RD1_3304), UniProt Q163N8, EC 2.7.7.23, 2.3.1.157
  alpha-D-glucosamine 1-phosphate + acetyl-CoA = N-acetyl-alpha-D-glucosamine 1-phosphate + CoA + H(+) [RHEA:13725]
  N-acetyl-alpha-D-glucosamine 1-phosphate + UTP + H(+) = UDP-N-acetyl-alpha-D-glucosamine + diphosphate [RHEA:13509]
  Cofactors: Mg(2+)
  Location: Cytoplasm
  Function: Catalyzes the last two sequential reactions in the de novo biosynthetic pathway for UDP-N-acetylglucosamine (UDP-GlcNAc). The C-terminal domain catalyzes the transfer of acetyl group from acetyl coenzyme A to glucosamine-1-phosphate (GlcN-1-P) to produce N-acetylglucosamine-1-phosphate (GlcNAc-1-P), which is converted into UDP-GlcNAc by the transfer of uridine 5-monophosphate (from uridine 5-triphosphate), a reaction catalyzed by the N-terminal domain.
  Evidence for the pathway: by sequence model

Sub-pathway: UDP-N-acetyl-alpha-D-glucosamine from N-acetyl-alpha-D-glucosamine 1-phosphate
Step 1 of 1: Bifunctional protein GlmU, gene glmU (RD1_3304), UniProt Q163N8, EC 2.7.7.23, 2.3.1.157
  alpha-D-glucosamine 1-phosphate + acetyl-CoA = N-acetyl-alpha-D-glucosamine 1-phosphate + CoA + H(+) [RHEA:13725]
  N-acetyl-alpha-D-glucosamine 1-phosphate + UTP + H(+) = UDP-N-acetyl-alpha-D-glucosamine + diphosphate [RHEA:13509]
  Cofactors: Mg(2+)
  Location: Cytoplasm
  Evidence for the pathway: by sequence model
